Tyrosine metabolism in Homo sapiens
Subsystem of iAT_PLT_636, a genome-scale metabolic model of Homo sapiens. It holds 24 reactions and 23 genes.

- 2-Oxoglutarate + L-Tyrosine <=> 3-(4-Hydroxyphenyl)pyruvate + L-Glutamate in the cytosol. Tyrosine transaminase (EC 2.6.1.57, 2.6.1.5, 2.6.1.9, 2.6.1.1), encoded by GOT1. Rhea 15094, 15096; KEGG R00734; MetaNetX MNXR105000.
- 3-(4-Hydroxyphenyl)pyruvate + O2 => CO2 + Homogentisate in the cytosol. 4 Hydroxyphenylpyruvateoxygen oxidoreductase (EC 1.13.11.27), encoded by HPD. Rhea 16192, 16190; KEGG R02521; MetaNetX MNXR94843.
- Homogentisate + O2 => 4 Maleylacetoacetate + H+ in the cytosol. Homogentisateoxygen 1 2 oxidoreductase  decyclizing (EC 1.13.11.5), encoded by HGD. Rhea 15450, 15449; KEGG R02519; MetaNetX MNXR100628.
- 4 Maleylacetoacetate => 4 Fumarylacetoacetate in the cytosol. Maleylacetoacetate isomerase (EC 5.2.1.2), encoded by GSTZ1. Rhea 14817, 14818; KEGG R03181; MetaNetX MNXR101325.
- 4 Fumarylacetoacetate + H2O => Acetoacetate + Fumarate + H+ in the cytosol. Fumarylacetoacetase (EC 3.7.1.2), encoded by FAH. Rhea 10246, 10247; KEGG R01364; MetaNetX MNXR99706.
- O2 + 2 L-Tyrosine => 2 3,4-Dihydroxy-L-phenylalanine in the cytosol. Tyrosine:dopa oxidase (EC 1.14.18.1), encoded by TYR. MetaNetX MNXR104991.
- 3,4-Dihydroxy-L-phenylalanine + H+ => CO2 + Dopamine in the cytosol. 3-Hydroxy-L-tyrosine carboxy-lyase (EC 4.1.1.28), encoded by DDC. MetaNetX MNXR94896.
- Dopamine + 3'-Phosphoadenylyl sulfate => Dopamine 3-O-sulfate + H+ + Adenosine 3',5'-bisphosphate in the cytosol. Dopamine Sulfotransferase (EC 2.8.2.1), encoded by SULT1A1 or SULT1A2. MetaNetX MNXR97755.
- S-Adenosyl-L-methionine + Dopamine => 3-Methoxytyramine + S-Adenosyl-L-homocysteine + H+ in the cytosol. Dopamine:amet O-methyltransferase (EC 2.1.1.6), encoded by COMT. KEGG R04301; MetaNetX MNXR97752.
- 3-Methoxytyramine + H2O + O2 => 3-Methoxy-4-hydroxyphenylacetaldehyde + Hydrogen peroxide + Ammonium in the cytosol. 3-Methoxytyramine:oxygen oxidoreductase (deaminating) (EC 1.4.3.4), encoded by MAOA or MAOB. KEGG R04890; MetaNetX MNXR94931.
- 3-Methoxy-4-hydroxyphenylacetaldehyde + H2O + NAD+ <=> 2 H+ + Homovanillate + NADH in the cytosol. 3-Methoxy-4-hydroxyphenylacetaldehyde:NAD+ oxidoreductase (EC 1.2.1.5), encoded by ALDH3A1 or ALDH1A3 or ALDH3B1 or ALDH3B2. MetaNetX MNXR94912.
- L-Ascorbate + Dopamine + O2 => Dehydroascorbate + H2O + Norepinephrine in the cytosol. Dopamine beta-monooxygenase (EC 1.14.17.1), encoded by MOXD1 or DBH. Rhea 19119, 19117; KEGG R02535; MetaNetX MNXR138251.
- Norepinephrine + 3'-Phosphoadenylyl sulfate => H+ + Sulfate derivative of norepinephrine + Adenosine 3',5'-bisphosphate in the cytosol. Norepinephrine Sulfotransferase, encoded by SULT1A3. MetaNetX MNXR102016.
- S-Adenosyl-L-methionine + Norepinephrine => Adrenaline + S-Adenosyl-L-homocysteine + H+ in the cytosol. Noradrenaline N-methyltransferase (EC 2.1.1.28), encoded by PNMT. MetaNetX MNXR102001.
- Dopamine + H2O + O2 => 3,4-Dihydroxyphenylacetaldehyde + Hydrogen peroxide + Ammonium in the cytosol. 4-(2-Aminoethyl)-1,2-benzenediol:oxygen oxidoreductase(deaminating)(flavin-containing) (EC 1.4.3.4, 1.4.9.2, 1.4.3.21, 1.4.99.4), encoded by MAOA or MAOB. Rhea 27949, 27947; KEGG R04300; MetaNetX MNXR94989.
- 3,4-Dihydroxyphenylacetaldehyde + H2O + NAD+ => 3-4-Dihydroxyphenylacetate + 2 H+ + NADH in the cytosol. Aldehyde dehydrogenase  3 4 dihydroxyphenylacetaldehyde  NAD (EC 1.2.1.5, 1.2.1.29, 1.2.1.3), encoded by ALDH3A1 or ALDH1A3 or ALDH3B1 or ALDH3B2. KEGG R03300; MetaNetX MNXR94831.
- 3-4-Dihydroxyphenylacetate + S-Adenosyl-L-methionine => S-Adenosyl-L-homocysteine + H+ + Homovanillate in the cytosol. 3,4-Dihydroxyphenylacetate:amet O-methyltransferase (EC 2.1.1.6), encoded by COMT. MetaNetX MNXR94836.
- H+ + L-Tyrosine => CO2 + Tyramine in the cytosol. L-Tyrosine carboxy-lyase (EC 4.1.1.25, 4.1.1.28), encoded by DDC. Rhea 14345, 14346; KEGG R00736; MetaNetX MNXR104990.
- H2O + O2 + Tyramine => 4-Hydroxyphenylacetaldehyde + Hydrogen peroxide + Ammonium in the cytosol. Tyramine:oxygen oxidoreductase(deaminating)(flavin-containing) (cytosol) (EC 1.4.3.4, 1.4.3.22, 1.4.9.2, 1.4.3.21, 1.4.99.4), encoded by MAOA or MAOB. Rhea 30593, 30594; KEGG R02382; MetaNetX MNXR104996.
- 4-Hydroxyphenylacetaldehyde + H2O + NADP+ <=> 4-Hydroxyphenylacetate + 2 H+ + NADPH in the cytosol. 4HOXPACDOX LPAREN NADP RPAREN (EC 1.2.1.5), encoded by ALDH3A1 or ALDH1A3 or ALDH3B1 or ALDH3B2. MetaNetX MNXR95016.
- 3'-Phosphoadenylyl sulfate + Tyramine => H+ + Adenosine 3',5'-bisphosphate + Tyramine O-sulfate in the cytosol. Tyramine Sulfotransferase, encoded by SULT1A1. MetaNetX MNXR104984.
- O2 + Tetrahydrobiopterin + L-Tyrosine => 3,4-Dihydroxy-L-phenylalanine + Tetrahydrobiopterin-4a-carbinolamine in the cytosol. Tyrosine 3-monooxygenase, encoded by TH. MetaNetX MNXR138887.
- S-Formylglutathione + H2O <=> Formate + Reduced glutathione + H+ in the cytosol. S-Formylglutathione hydralase (EC 3.1.2.12), encoded by ESD. Rhea 14963, 14964; KEGG R00527; MetaNetX MNXR104357.
- Formaldehyde + Reduced glutathione + NAD+ <=> S-Formylglutathione + H+ + NADH in the cytosol. Formaldehyde dehydrogenase (EC 1.1.1.284, 1.2.1.1), encoded by ADH5. MetaNetX MNXR99236.